Malondialdehyde (part 1 of 5)
Homo sapiens, Comparative Toxicogenomics Database, MeSH D008315

Malondialdehyde binds to protein modified form:
- AGT (PMID 26111765)

Malondialdehyde binds to protein:
- ALDH3B1 (PMID 20699116)

Malondialdehyde results in decreased expression of mRNA:
- COL1A1 (PMID 28760545)

Malondialdehyde results in decreased activity of protein:
- H6PD (PMID 20211231)

Malondialdehyde results in increased mutagenesis of gene:
- TP53 (PMID 30658077)

Interactions in context:
- iron(II)-ascorbic acid complex promotes the reaction [Malondialdehyde results in increased expression of ABCA1 protein] (PMID 17070507)
- AGT protein modified form results in increased abundance of Malondialdehyde (PMID 30354818)
- [AKT1 gene mutant form co-treated with MET gene mutant form] results in increased abundance of Malondialdehyde (PMID 32045588)
- Orlistat inhibits the reaction [[AKT1 gene mutant form co-treated with MET gene mutant form] results in increased abundance of Malondialdehyde] (PMID 32045588)
- ALB protein affects the reaction [[Iron co-treated with Bicarbonates] results in increased abundance of Malondialdehyde] (PMID 16027354)
- ALB protein inhibits the reaction [[Iron co-treated with Phosphates] results in increased abundance of Malondialdehyde] (PMID 16027354)
- ALDH1A1 protein results in increased oxidation of Malondialdehyde (PMID 22339434)
- ALDH2 protein results in increased oxidation of Malondialdehyde (PMID 22339434)
- [[BGN mRNA alternative form binds to OTUB1 protein] which binds to and results in decreased ubiquitination of and results in increased stability of SLC7A11 protein] which results in decreased abundance of Malondialdehyde (PMID 35234341)
- iron(II)-ascorbic acid complex promotes the reaction [Malondialdehyde results in increased expression of CD36 protein] (PMID 17070507)
- CP protein affects the abundance of Malondialdehyde (PMID 12572680)
- DDAH2 promotes the reaction [tetramethylpyrazine inhibits the reaction [Iron-Dextran Complex results in increased abundance of Malondialdehyde]] (PMID 32135237)
- EPO protein results in decreased abundance of Malondialdehyde (PMID 22013135)
- GCLM gene polymorphism affects the abundance of Malondialdehyde (PMID 25728017)
- GSTT1 gene polymorphism affects the abundance of Malondialdehyde (PMID 25728017)
- [cobaltiprotoporphyrin results in increased expression of HMOX1 protein] inhibits the reaction [Ethanol results in increased abundance of Malondialdehyde] (PMID 15602829)
- zinc protoporphyrin inhibits the reaction [[cobaltiprotoporphyrin results in increased expression of HMOX1 protein] inhibits the reaction [Ethanol results in increased abundance of Malondialdehyde]] (PMID 15602829)
- IL1RN protein results in decreased abundance of Malondialdehyde (PMID 18474811)
- MIR141 mRNA results in increased abundance of Malondialdehyde (PMID 26548909)
- PON1 protein inhibits the reaction [Carbon Tetrachloride results in increased abundance of Malondialdehyde] (PMID 20079818)
- PON3 protein inhibits the reaction [Carbon Tetrachloride results in increased abundance of Malondialdehyde] (PMID 20079818)
- [PRKD2 protein affects the susceptibility to [erastin co-treated with bafilomycin A1]] which affects the abundance of Malondialdehyde (PMID 37951334)
- [PRKD2 protein affects the susceptibility to erastin] which affects the abundance of Malondialdehyde (PMID 37951334)
- PTEN mutant form results in increased abundance of Malondialdehyde (PMID 26548909)
- delphinidin inhibits the reaction [TGFB1 results in increased abundance of Malondialdehyde] (PMID 30365941)
- TGFB1 results in increased abundance of Malondialdehyde (PMID 30365941)
- Acetylcysteine inhibits the reaction [TNF results in increased abundance of Malondialdehyde] (PMID 17026986)
- TNF results in increased abundance of Malondialdehyde (PMID 17026986)

Effects on cell and tissue processes:
- [Arsenic Trioxide results in increased cellular response to oxidative stress] which results in increased abundance of Malondialdehyde, in Liver, Hep G2 Cells (PMID 32017938)
- Malondialdehyde results in increased cilium disassembly, in Kidney Tubules, Proximal, Epithelial Cells, Cell Line (PMID 28760545)
- [1-Methyl-4-phenylpyridinium results in increased detection of oxidative stress] which results in increased abundance of Malondialdehyde, in Neurons, Cell Line, Tumor (PMID 34427876, 34773593, 35279586)
- 2,2',4,4'-tetrabromodiphenyl ether promotes the reaction [[Cadmium results in increased detection of oxidative stress] which results in increased abundance of Malondialdehyde], in Kidney Tubules, Cell Line (PMID 37357614)
- 2,2',4,4'-tetrabromodiphenyl ether promotes the reaction [[Cadmium results in increased detection of oxidative stress] which results in increased abundance of Malondialdehyde], in HEK293 Cells (PMID 37357614)
- [2,2',4,4'-tetrabromodiphenyl ether results in increased detection of oxidative stress] which results in increased abundance of Malondialdehyde, in Kidney Tubules, Cell Line (PMID 37357614)
- [2,2',4,4'-tetrabromodiphenyl ether results in increased detection of oxidative stress] which results in increased abundance of Malondialdehyde, in HEK293 Cells (PMID 37357614)
- [25-hydroxycholesterol results in increased detection of oxidative stress] which results in increased abundance of Malondialdehyde, in Trophoblasts, Cell Line, Transformed (PMID 39197811)
- 3-(4-methylphenylsulfonyl)-2-propenenitrile inhibits the reaction [[IL1B protein results in increased detection of oxidative stress] which results in increased abundance of Malondialdehyde], in Cartilage, Articular, Chondrocytes (PMID 37943572)
- Acetylcysteine inhibits the reaction [[Endosulfan results in increased detection of oxidative stress] which results in increased abundance of Malondialdehyde], in Kidney, Mesangial Cells (PMID 34856488)
- [AGT protein modified form results in increased detection of oxidative stress] which results in increased abundance of Malondialdehyde, in Human Umbilical Vein Endothelial Cells (PMID 31957488)
- alpha-cyano-(3,4-dihydroxy)-N-benzylcinnamide promotes the reaction [daphnetin inhibits the reaction [[Lipopolysaccharides results in increased detection of oxidative stress] which results in increased abundance of Malondialdehyde]], in Caco-2 Cells (PMID 37209277)
- [Aluminum Hydroxide affects detection of oxidative stress] which results in increased abundance of Malondialdehyde, in Cell Line, Tumor (PMID 39275926)
- [Aluminum Hydroxide affects detection of oxidative stress] which results in increased abundance of Malondialdehyde, in Cell Line, Tumor, Neurons (PMID 39275926)
- Amlodipine inhibits the reaction [[Iohexol results in increased detection of oxidative stress] which results in increased abundance of Malondialdehyde], in Kidney Tubules, Proximal, Cell Line, Transformed (PMID 36207783)
- ATG5 protein affects the reaction [[Nanotubes, Carbon results in increased detection of oxidative stress] which results in increased abundance of Malondialdehyde], in Lung, Cell Line, Tumor, Intracellular Space (PMID 39033796)
- Berberine inhibits the reaction [[1-Methyl-4-phenylpyridinium results in increased detection of oxidative stress] which results in increased abundance of Malondialdehyde], in Neurons, Cell Line, Tumor (PMID 34427876)
- brusatol inhibits the reaction [sulforaphane inhibits the reaction [[AGT protein modified form results in increased detection of oxidative stress] which results in increased abundance of Malondialdehyde]], in Human Umbilical Vein Endothelial Cells (PMID 31957488)
- [Bupivacaine results in increased detection of oxidative stress] which results in increased abundance of Malondialdehyde, in Neurons, Cell Line, Tumor (PMID 35410500)
- [Butyric Acid co-treated with Sulfaphenazole] inhibits the reaction [[Oxalic Acid results in increased detection of oxidative stress] which results in increased abundance of Malondialdehyde], in Kidney, Cell Line (PMID 37414240)
- [Cadmium Chloride results in increased detection of oxidative stress] which results in increased abundance of Malondialdehyde, in Erythrocytes (PMID 37336463)
- Cadmium promotes the reaction [[2,2',4,4'-tetrabromodiphenyl ether results in increased detection of oxidative stress] which results in increased abundance of Malondialdehyde], in Kidney Tubules, Cell Line (PMID 37357614)
- Cadmium promotes the reaction [[2,2',4,4'-tetrabromodiphenyl ether results in increased detection of oxidative stress] which results in increased abundance of Malondialdehyde], in HEK293 Cells (PMID 37357614)
- [Cadmium results in increased detection of oxidative stress] which results in increased abundance of Malondialdehyde, in Kidney Tubules, Cell Line (PMID 37357614)
- [Cadmium results in increased detection of oxidative stress] which results in increased abundance of Malondialdehyde, in HEK293 Cells (PMID 37357614)
- [[cadmium sulfate results in increased abundance of Cadmium] which results in increased detection of oxidative stress] which results in increased abundance of Malondialdehyde, in Bronchi, Epithelial Cells, Cell Line, Transformed (PMID 39725363)
- [cadmium sulfate results in increased detection of oxidative stress] which results in increased abundance of Malondialdehyde, in Kidney Tubules, Cell Line, Transformed (PMID 35794303)
- [calycosin-7-O-beta-D-glucoside results in increased detection of oxidative stress] which results in increased abundance of Malondialdehyde, in Hep G2 Cells (PMID 36812960)
- [calycosin-7-O-beta-D-glucoside results in increased detection of oxidative stress] which results in increased abundance of Malondialdehyde, in Liver, Cell Line, Tumor (PMID 36812960)
- CAMK2G protein inhibits the reaction [cilnidipine inhibits the reaction [[Iohexol results in increased detection of oxidative stress] which results in increased abundance of Malondialdehyde]], in Kidney Tubules, Proximal, Cell Line, Transformed (PMID 36207783)
- CAMK2G protein promotes the reaction [[Iohexol results in increased detection of oxidative stress] which results in increased abundance of Malondialdehyde], in Kidney Tubules, Proximal, Cell Line, Transformed (PMID 36207783)
- catalpol inhibits the reaction [[Lipopolysaccharides results in increased detection of oxidative stress] which results in increased abundance of Malondialdehyde], in Kidney Tubules, Proximal, Cell Line, Transformed (PMID 37436358)
- cilnidipine inhibits the reaction [[Iohexol results in increased detection of oxidative stress] which results in increased abundance of Malondialdehyde], in Kidney Tubules, Proximal, Cell Line, Transformed (PMID 36207783)
- [Cisplatin results in increased detection of oxidative stress] which results in increased abundance of Malondialdehyde, in Kidney Tubules, Proximal, Epithelial Cells, Cell Line, Transformed (PMID 34785303)
- [cyhalothrin results in increased detection of oxidative stress] which results in increased abundance of Malondialdehyde, in Hepatocytes, Cell Line (PMID 36529352)
- [[Cytarabine co-treated with [ferric ammonium citrate results in increased abundance of Iron]] results in increased detection of oxidative stress] which results in increased abundance of Malondialdehyde, in B-Lymphocytes, Cell Line, Tumor (PMID 39613235)
- [Cytarabine results in increased detection of oxidative stress] which results in increased abundance of Malondialdehyde, in B-Lymphocytes, Cell Line, Tumor (PMID 39613235)
- daphnetin inhibits the reaction [[Lipopolysaccharides results in increased detection of oxidative stress] which results in increased abundance of Malondialdehyde], in Caco-2 Cells (PMID 37209277)
- Deferoxamine inhibits the reaction [[Paraquat results in increased detection of oxidative stress] which results in increased abundance of Malondialdehyde], in A549 Cells (PMID 37507096)
- [Diethylhexyl Phthalate results in increased detection of oxidative stress] which results in increased abundance of Malondialdehyde, in Hep G2 Cells, Intracellular Space (PMID 34822940)
- [di-n-octyl phthalate results in increased detection of oxidative stress] which results in increased abundance of Malondialdehyde, in Hep G2 Cells, Intracellular Space (PMID 34822940)
- [domoic acid results in increased detection of oxidative stress] which results in increased abundance of Malondialdehyde, in Hep G2 Cells (PMID 35307467)
- [Endosulfan results in increased detection of oxidative stress] which results in increased abundance of Malondialdehyde, in Kidney, Mesangial Cells (PMID 34856488)
- entacapone inhibits the reaction [[[cadmium sulfate results in increased abundance of Cadmium] which results in increased detection of oxidative stress] which results in increased abundance of Malondialdehyde], in Bronchi, Epithelial Cells, Cell Line, Transformed (PMID 39725363)
- er-xian decoction inhibits the reaction [[Hydrogen Peroxide results in increased detection of oxidative stress] which results in increased abundance of Malondialdehyde], in Granulosa Cells, Cell Line, Tumor (PMID 36567042)
- Estradiol inhibits the reaction [[Hydrogen Peroxide results in increased detection of oxidative stress] which results in increased abundance of Malondialdehyde], in Granulosa Cells, Cell Line, Tumor (PMID 36567042)
- [[[[Fatty Acids, Omega-3 results in increased abundance of [Eicosapentaenoic Acid co-treated with Docosahexaenoic Acids]] co-treated with [ferric ammonium citrate results in increased abundance of Iron]] co-treated with Cytarabine] results in increased detection of oxidative stress] which results in increased abundance of Malondialdehyde, in B-Lymphocytes, Cell Line, Tumor (PMID 39613235)
- [fenpyroximate results in increased detection of oxidative stress] which results in increased abundance of Malondialdehyde, in HCT116 Cells (PMID 36933581)
- [[ferric ammonium citrate results in increased abundance of Iron] which results in increased detection of oxidative stress] which results in increased abundance of Malondialdehyde, in B-Lymphocytes, Cell Line, Tumor (PMID 39613235)
- ferrostatin-1 inhibits the reaction [[Nanotubes, Carbon results in increased detection of oxidative stress] which results in increased abundance of Malondialdehyde], in Lung, Cell Line, Tumor, Intracellular Space (PMID 39033796)
- ferrostatin-1 inhibits the reaction [[Paraquat results in increased detection of oxidative stress] which results in increased abundance of Malondialdehyde], in A549 Cells (PMID 37507096)
- ferrostatin-1 inhibits the reaction [[Valproic Acid results in increased detection of oxidative stress] which results in increased abundance of Malondialdehyde], in Hep G2 Cells (PMID 39147356)
- forsythoside B inhibits the reaction [[IL1B protein results in increased detection of oxidative stress] which results in increased abundance of Malondialdehyde], in Cartilage, Articular, Chondrocytes (PMID 37943572)
- gap 27 peptide inhibits the reaction [[Cisplatin results in increased detection of oxidative stress] which results in increased abundance of Malondialdehyde], in Kidney Tubules, Proximal, Epithelial Cells, Cell Line, Transformed (PMID 34785303)
- [[genipin binds to Lysine] which results in increased detection of oxidative stress] which results in increased abundance of Malondialdehyde, in Hep G2 Cells (PMID 39914502)
- [genipin results in increased detection of oxidative stress] which results in increased abundance of Malondialdehyde, in Hep G2 Cells (PMID 39914502)
- GJA1 protein affects the reaction [[Cisplatin results in increased detection of oxidative stress] which results in increased abundance of Malondialdehyde], in Kidney Tubules, Proximal, Epithelial Cells, Cell Line, Transformed (PMID 34785303)
- [Glucose results in increased detection of oxidative stress] which results in increased abundance of Malondialdehyde, in Myocytes, Cardiac, Cell Line (PMID 36928891)
- [Glucose results in increased detection of oxidative stress] which results in increased secretion of Malondialdehyde, in Hepatocytes, Cell Line (PMID 37586544)
- [Hydrogen Peroxide results in increased detection of oxidative stress] which results in increased abundance of Malondialdehyde, in Stomach, Epithelial Cells, Cell Line (PMID 37121742)
- [Hydrogen Peroxide results in increased detection of oxidative stress] which results in increased abundance of Malondialdehyde, in Granulosa Cells, Cell Line, Tumor (PMID 36567042)
- [Hydrogen Peroxide results in increased detection of oxidative stress] which results in increased abundance of Malondialdehyde, in Trophoblasts, Cell Line (PMID 38574953)
- [IL1B protein results in increased detection of oxidative stress] which results in increased abundance of Malondialdehyde, in Cartilage, Articular, Chondrocytes (PMID 37943572)
- [Iohexol results in increased detection of oxidative stress] which results in increased abundance of Malondialdehyde, in Kidney Tubules, Proximal, Cell Line, Transformed (PMID 36207783)
- KDM7A-DT inhibits the reaction [[1-Methyl-4-phenylpyridinium results in increased detection of oxidative stress] which results in increased abundance of Malondialdehyde], in Neurons, Cell Line, Tumor (PMID 34773593)
- KPNA4 protein inhibits the reaction [Berberine inhibits the reaction [[1-Methyl-4-phenylpyridinium results in increased detection of oxidative stress] which results in increased abundance of Malondialdehyde]], in Neurons, Cell Line, Tumor (PMID 34427876)
- KPNA4 protein inhibits the reaction [MIR671 mRNA inhibits the reaction [[1-Methyl-4-phenylpyridinium results in increased detection of oxidative stress] which results in increased abundance of Malondialdehyde]], in Neurons, Cell Line, Tumor (PMID 36515797)
- LINC00943 inhibits the reaction [Berberine inhibits the reaction [[1-Methyl-4-phenylpyridinium results in increased detection of oxidative stress] which results in increased abundance of Malondialdehyde]], in Neurons, Cell Line, Tumor (PMID 34427876)
- [Lipopolysaccharides results in increased detection of oxidative stress] which results in increased abundance of Malondialdehyde, in Chondrocytes, Cell Line, Transformed (PMID 34791735)
- [Lipopolysaccharides results in increased detection of oxidative stress] which results in increased abundance of Malondialdehyde, in Kidney Tubules, Proximal, Cell Line, Transformed (PMID 37436358)
- [Lipopolysaccharides results in increased detection of oxidative stress] which results in increased abundance of Malondialdehyde, in Caco-2 Cells (PMID 37209277)
- liproxstatin-1 inhibits the reaction [[Paraquat results in increased detection of oxidative stress] which results in increased abundance of Malondialdehyde], in A549 Cells (PMID 37507096)
- [Metformin affects detection of oxidative stress] which results in decreased abundance of Malondialdehyde, in Cell Line, Tumor (PMID 39275926)
- Metformin inhibits the reaction [[Aluminum Hydroxide affects detection of oxidative stress] which results in increased abundance of Malondialdehyde], in Cell Line, Tumor (PMID 39275926)
- Metformin inhibits the reaction [[Aluminum Hydroxide affects detection of oxidative stress] which results in increased abundance of Malondialdehyde], in Cell Line, Tumor, Neurons (PMID 39275926)
- [methylparaben affects detection of oxidative stress] which results in decreased abundance of Malondialdehyde, in MCF-7 Cells (PMID 35174924)
- [[Microplastics results in increased abundance of Polystyrenes] which results in increased detection of oxidative stress] which results in increased abundance of Malondialdehyde, in Human Umbilical Vein Endothelial Cells (PMID 39087870)
- MIR134 affects the reaction [[1-Methyl-4-phenylpyridinium results in increased detection of oxidative stress] which results in increased abundance of Malondialdehyde], in Neurons, Cell Line, Tumor (PMID 34773593)
- MIR134 inhibits the reaction [KDM7A-DT inhibits the reaction [[1-Methyl-4-phenylpyridinium results in increased detection of oxidative stress] which results in increased abundance of Malondialdehyde]], in Neurons, Cell Line, Tumor (PMID 34773593)
- MIR142 affects the reaction [Berberine inhibits the reaction [[1-Methyl-4-phenylpyridinium results in increased detection of oxidative stress] which results in increased abundance of Malondialdehyde]], in Neurons, Cell Line, Tumor (PMID 34427876)
- MIR497 mRNA affects the reaction [[Bupivacaine results in increased detection of oxidative stress] which results in increased abundance of Malondialdehyde], in Neurons, Cell Line, Tumor (PMID 35410500)
- MIR497 mRNA inhibits the reaction [SNHG12 inhibits the reaction [[Bupivacaine results in increased detection of oxidative stress] which results in increased abundance of Malondialdehyde]], in Neurons, Cell Line, Tumor (PMID 35410500)
- MIR671 affects the reaction [UCA1 affects the reaction [[1-Methyl-4-phenylpyridinium results in increased detection of oxidative stress] which results in increased abundance of Malondialdehyde]], in Neurons, Cell Line, Tumor (PMID 36515797)
- MIR671 mRNA inhibits the reaction [[1-Methyl-4-phenylpyridinium results in increased detection of oxidative stress] which results in increased abundance of Malondialdehyde], in Neurons, Cell Line, Tumor (PMID 36515797)
- [mono-(2-ethylhexyl)phthalate results in increased detection of oxidative stress] which results in increased abundance of Malondialdehyde, in HEK293 Cells (PMID 35510228)
- [Mycophenolic Acid affects detection of oxidative stress] which results in increased abundance of Malondialdehyde, in Caco-2 Cells (PMID 35321622)
- [Nanotubes, Carbon results in increased detection of oxidative stress] which results in increased abundance of Malondialdehyde, in Lung, Cell Line, Tumor, Intracellular Space (PMID 39033796)
- NFE2L2 protein affects the reaction [sulforaphane inhibits the reaction [[AGT protein modified form results in increased detection of oxidative stress] which results in increased abundance of Malondialdehyde]], in Human Umbilical Vein Endothelial Cells (PMID 31957488)
- NFE2L2 protein inhibits the reaction [[Paraquat results in increased detection of oxidative stress] which results in increased abundance of Malondialdehyde], in A549 Cells (PMID 37507096)
- Nifedipine inhibits the reaction [[Iohexol results in increased detection of oxidative stress] which results in increased abundance of Malondialdehyde], in Kidney Tubules, Proximal, Cell Line, Transformed (PMID 36207783)
- NLRX1 protein affects the reaction [MIR497 mRNA affects the reaction [[Bupivacaine results in increased detection of oxidative stress] which results in increased abundance of Malondialdehyde]], in Neurons, Cell Line, Tumor (PMID 35410500)
- [Okadaic Acid results in increased detection of oxidative stress] which results in increased abundance of Malondialdehyde, in Retinal Pigment Epithelium, Cell Line (PMID 35577138)
- [Oxalic Acid results in increased detection of oxidative stress] which results in increased abundance of Malondialdehyde, in Kidney, Cell Line (PMID 37414240)
- [Oxaliplatin results in increased detection of oxidative stress] which results in increased abundance of Malondialdehyde, in Hep G2 Cells (PMID 36812960)
- [Oxaliplatin results in increased detection of oxidative stress] which results in increased abundance of Malondialdehyde, in Liver, Cell Line, Tumor (PMID 36812960)
- [Paraquat results in increased detection of oxidative stress] which results in increased abundance of Malondialdehyde, in A549 Cells (PMID 37507096)
- [Particulate Matter results in increased detection of oxidative stress] which results in increased abundance of Malondialdehyde, in Myocytes, Cardiac, Cell Line (PMID 37278136)
- PIK3R3 protein affects the reaction [MIR134 affects the reaction [[1-Methyl-4-phenylpyridinium results in increased detection of oxidative stress] which results in increased abundance of Malondialdehyde]], in Neurons, Cell Line, Tumor (PMID 34773593)
- PPARGC1A protein inhibits the reaction [[Nanotubes, Carbon results in increased detection of oxidative stress] which results in increased abundance of Malondialdehyde], in Lung, Cell Line, Tumor, Intracellular Space (PMID 39033796)
- Quercetin inhibits the reaction [[Lipopolysaccharides results in increased detection of oxidative stress] which results in increased abundance of Malondialdehyde], in Chondrocytes, Cell Line, Transformed (PMID 34791735)
- Quercetin inhibits the reaction [[mono-(2-ethylhexyl)phthalate results in increased detection of oxidative stress] which results in increased abundance of Malondialdehyde], in HEK293 Cells (PMID 35510228)
- REG3A protein inhibits the reaction [daphnetin inhibits the reaction [[Lipopolysaccharides results in increased detection of oxidative stress] which results in increased abundance of Malondialdehyde]], in Caco-2 Cells (PMID 37209277)
- rutecarpine inhibits the reaction [[Glucose results in increased detection of oxidative stress] which results in increased abundance of Malondialdehyde], in Myocytes, Cardiac, Cell Line (PMID 36928891)
- schizandrin A inhibits the reaction [[Mycophenolic Acid affects detection of oxidative stress] which results in increased abundance of Malondialdehyde], in Caco-2 Cells (PMID 35321622)
